Relations of Homo sapiens CD3G in NCI Pathway Interaction Database, through Pathway Commons
The pairs below are inferred automatically from reactions and complexes. Any citations are for those, not for the pair itself.

CD3G catalyses a step that follows the step catalysed by AGT [PMID 1883394, 8125934, 9846481, 10677043, 11287959, 11355880 and 11 more]; PTP4A3 [PMID 1883394, 8125934, 9846481, 10677043, 11287959, 11355880 and 11 more].